# Heterotrimeric G protein complex (GNAS-L, GNB5, GNG11)

Organism: Homo sapiens
Source: CORUM
Cell line: Sf9 cells
Purification: coimmunoprecipitation
Reference: PMID 25733868

GNAS is alternatively spliced, the variant in this complex is GNAS-L.

Subunits (3):
- GNAS (GNAS complex locus): Guanine nucleotide-binding protein G(s) subunit alpha isoforms short
- GNB5 (G protein subunit beta 5): Guanine nucleotide-binding protein subunit beta-5
- GNG11 (G protein subunit gamma 11): Guanine nucleotide-binding protein G(I)/G(S)/G(O) subunit gamma-11

Synonyms: GNAS-L-GNB5-GNG11 complex; G protein alpha-beta-gamma trimer; G-protein alpha(s)-L-beta5-gamma11 complex
Functions: heterotrimeric G-protein complex; signal transduction; regulation of G protein-coupled receptor signaling pathway
